BAV2585 regulon
Bordetella avium 197N, RegPrecise 3

Biological process: Nitrogen metabolism
Regulator family: GntR/Others
Regulator locus tag: BAV2585
Regulog: BAV2585 - Alcaligenaceae
Regulator type: Transcription factor
Size: 7 genes in 2 operons
Method: comparative genomics reconstruction; positions are relative to the first gene's start codon

Regulated operons:
- BAV2580-BAV2581-BAV2582-BAV2583-gatA-BAV2585. Site: ATCGGTATACAAGC at -49 (score 4.1). Genes: BAV2580: ABC transporter substrate binding protein, periplasmic component; BAV2581: ABC transporter, permease protein; BAV2582: ABC transporter ATP-binding protein; BAV2583: hypothetical protein; gatA (BAV2584): amidase AtzE family; BAV2585: Transcriptional regulator, GntR-family.
- ucaB. Site: ACATGTATACCACT at -26 (score 4.1). Genes: ucaB (BAV0804): Allophanate hydrolase (EC 3.5.1.54).
